MNXR123080: alditol oxidase

Reaction: an alditol + O2 = H2O2 + a 2-hydroxycarbonyl compound
Not balanced or not checked.
Compounds:
- an alditol (MNXM1107139; metacycM:Sugar-alcohols), C2H5O2*, charge 0, SMILES [*]C(O)CO
- O2 (MNXM735438; chebi:15379), O2, charge 0, SMILES O=O
- H2O2 (MNXM732620; chebi:16240), H2O2, charge 0, SMILES [H]OO[H]
- a 2-hydroxycarbonyl compound (MNXM733551; metacycM:A-2-HYDROXYCARBONYL-COMPOUND), C2H3O2*, charge 0, SMILES [*]C(O)C=O
EC numbers: 1.1.3.41 (alditol oxidase)

The same reaction in each source database:
- MetaCyc RXN-9926: an alditol + dioxygen => an aldose + hydrogen peroxide
